Escherichia coli K-12 MG1655: enzymatic reactions outside pathways, EC 1.4

Source: EcoCyc

Reactions:
- H2O [in] + a D-amino acid [in] + an electron-transfer-related quinone => ammonium [in] + a 2-oxo carboxylate [in] + an electron-transfer-related quinol (EC 1.4.5.1; RXN-11193; location: inner membrane (sensu Gram-negative Bacteria))
   enzyme: D-amino-acid:quinone oxidoreductase (deaminating), encoded by dadA (b1189); cofactors: FAD; Km D-asparagine 24000 µM, D-methionine 50000 µM, D-alanine 30000 µM; evidence: experimental, PMID 4400212, 6131836, 6113535, 6133564, 13292, 15358424, 23316042. Note: The substrate range of the native (membrane-associated) and solubilized enzyme has been investigated [PMID 6113535, 6131836, 13292]. The solubilized enzyme has a pH optimum of 7.9 [PMID 6131836].
- a primary amine + H2O + oxygen + H+ => an aldehyde + ammonium + hydrogen peroxide (EC 1.4.3.21; RXN-9597; location: periplasmic space (sensu Gram-negative Bacteria))
   enzyme: primary amine oxidase, encoded by tynA (b1386); evidence: experimental, PMID 3309152
- an aliphatic amine + H2O + oxygen => an aldehyde + ammonium + hydrogen peroxide (EC 1.4.3.21; AMINEOXID-RXN; location: periplasmic space (sensu Gram-negative Bacteria))
   enzyme: amine oxidase, encoded by tynA (b1386); cofactors: topaquinone, Cu2+; inhibited by semicarbazide; evidence: experimental, PMID 3309152
- H+ + L-glutamine + 2-oxoglutarate + NADPH => 2 L-glutamate + NADP+ (EC 1.4.1.13; GLUTAMATESYN-RXN)
   enzyme: L-glutamate:NADP+ oxidoreductase (transaminating), encoded by gltD (b3213) + gltB (b3212); cofactors: FAD, Fe2+; inhibited by D-aspartate, D-glutamate, L-methionine, L-aspartate, L-homoserine (competitive); Km L-glutamine 250 µM; evidence: experimental, PMID 4565085
